Pla2g3 (MGI:MGI:2444945)
GO-CAM causal activity model. Organism: Mus musculus.

Annotated activities:
- Pla2g3 has glycerophospholipase activity; occurs in colon [direct assay: PMID 28947740]
- Pla2g3 acts causally upstream of or within negative regulation of gene expression (input Ide) [direct assay: PMID 26637123]
- Pla2g3 acts causally upstream of or within production of molecular mediator involved in inflammatory response [mutant phenotype: PMID 28947740]
- Pla2g3 acts causally upstream of or within lipoxygenase pathway (occurs in spermatid) [mutant phenotype: PMID 20424323]
- Pla2g3 acts causally upstream of or within macrophage activation (occurs in M2 macrophage) [direct assay: PMID 28947740]
- Pla2g3 acts causally upstream of or within sperm axoneme assembly (occurs in spermatid) [mutant phenotype: PMID 20424323]
- Pla2g3 acts causally upstream of or within phosphatidylcholine metabolic process (occurs in spermatid) [mutant phenotype: PMID 20424323]
- Pla2g3 acts causally upstream of or within phospholipid metabolic process (occurs in colon; output docosahexaenoic acid) [direct assay: PMID 28947740]
- Pla2g3 acts causally upstream of or within positive regulation of cytokine production involved in inflammatory response (occurs in colon; input Il22) [mutant phenotype: PMID 28947740]
- Pla2g3 acts causally upstream of or within cell maturation (occurs in mast cell) [mutant phenotype: PMID 28947740]
- Pla2g3 acts causally upstream of or within positive regulation of prostaglandin secretion (input prostaglandin E2) [mutant phenotype: PMID 28947740]
- Pla2g3 acts causally upstream of or within negative regulation of amyloid-beta clearance (input Ide) [direct assay: PMID 26637123]
- Pla2g3 acts causally upstream of or within acrosome assembly (occurs in spermatid) [mutant phenotype: PMID 20424323]
- Pla2g3 acts causally upstream of or within mast cell degranulation [mutant phenotype: PMID 23624557]
- Pla2g3 acts causally upstream of or within positive regulation of cytokine production involved in inflammatory response (occurs in colon; input Il1b) [mutant phenotype: PMID 28947740]
- Pla2g3 acts causally upstream of or within cell development (occurs in mast cell) [mutant phenotype: PMID 23624557]